7-epi-alpha-Selinene
KEGG compound C20159
Also called: (-)-7-epi-alpha-Selinene; (2S,4aR,8aR)-4a,8-Dimethyl-2-(prop-1-en-2-yl)-1,2,3,4,4a,5,6,8a-octahydronaphthalene

## Properties
Formula: C15H24
Exact mass: 204.1878
Mol weight: 204.35

## Reactions
trans,trans-Farnesyl diphosphate <=> 7-epi-alpha-Selinene + Diphosphate (R09886, EC 4.2.3.86)

## Pathways
Sesquiterpenoid and triterpenoid biosynthesis (map00909)

## Classification
Lipids > PR  Prenol lipids > PR01 Isoprenoids > PR0103 C15 isoprenoids (sesquiterpenes) > PR010319 Eudesmane sesquiterpenoids

## Cross-references
PubChem: 163311902
